AP1S1: pathway-derived functional interactions
Reactome functional interaction network. Organism: Homo sapiens.

- AP1S1 is acted on by [catalysis, same complex, shared input] DNM2.
- AP1S1 is functionally linked, without direction, to [same complex, shared input] ARF1, ARRB1, B2M, CD74, CLTA, CLTC, HLA-A, HLA-DPA1, HLA-DPB1, HLA-DQA1, HLA-DQA2, HLA-DQB1, HLA-DQB2, HLA-DRA, HLA-DRB1, HLA-DRB3, HLA-DRB4, HLA-DRB5, PACS1, SH3GL2.
- AP1S1 is functionally linked, without direction, to [same complex] AP1B1, AP1G1, AP1M1, AP1M2, CLVS1, CLVS2.
- AP1S1 is functionally linked, without direction, to [shared input] DNAJC6, HSPA8.